Text mining of the figure suggests these Homo sapiens genes: DEPTOR, RHEB, PRR5, ATG13, PDCD4

Caption: Schematic illustration of the mTOR signaling pathway. AMPK indicates AMP-activated kinase; ATG13, autophagy-related protein 13; DEPTOR, DEP-domain-containing mTOR-interacting protein; 4E-BP1, eukaryotic initiation factor 4E-binding protein 1; HIF-1α, hypoxia-inducible factor 1α; mLST8/GβL, mammalian lethal with Sec13 protein 8/G protein β-subunit-like protein; mSin1, stress-activated protein kinase interacting protein; mTOR, mammalian target of rapamycin; mTORC1, mTOR complex 1; mTORC2, mTOR complex 2; PDCD4, programmed cell death 4; PI3K, phosphatidylinositol 3-kinase; PRAS40, proline-rich Akt substrate of 40 kDa; PRR5, proline-rich protein 5; PROTOR, protein observed with Rictor-1; Raptor, regulatory-associated protein of mTOR; REDD1, regulated in development and DNA damage response 1; Rheb, Ras homolog enriched in brain; Rictor, rapamycin-insensitive companion of mTOR; S6K, ribosomal p70 S6 kinase; TSC, tuberous sclerosis complex.
Paper: An Evolving Role for DEPTOR in Tumor Development and Progression. Zhiwei Wang, et al. Neoplasia. 2012 May;14(5):368-375. PMC3384424, F1
Pathway figure: The mTOR signaling pathway
